A KEGG ortholog group

## Reactions catalysed
* S-Adenosyl-L-methionine + Precorrin 2 <=> S-Adenosyl-L-homocysteine + Precorrin 3A + H+ (R03948)
* Cobalt-sirohydrochlorin + S-Adenosyl-L-methionine <=> Cobalt-factor III + S-Adenosyl-L-homocysteine (R05808)

## Pathways
* Porphyrin metabolism (map00860)
* Metabolic pathways (map01100)
* Biosynthesis of cofactors (map01240)

## Modules
* Cobalamin biosynthesis, anaerobic, uroporphyrinogen III => sirohydrochlorin => cobyrinate a,c-diamide (M00924)
* Cobalamin biosynthesis, aerobic, uroporphyrinogen III => precorrin 2 => cobyrinate a,c-diamide (M00925)

## Functional classification
* Enzymes > 2. Transferases > 2.1  Transferring one-carbon groups > 2.1.1  Methyltransferases > 2.1.1.130  precorrin-2 C20-methyltransferase
* Enzymes > 2. Transferases > 2.1  Transferring one-carbon groups > 2.1.1  Methyltransferases > 2.1.1.151  cobalt-factor II C20-methyltransferase

Name of this ortholog: precorrin-2/cobalt-factor-2 C20-methyltransferase
KEGG ortholog K03394
Symbol: cobI-cbiL
EC: 2.1.1.130, 2.1.1.151

## Genes in model organisms
* Pseudomonas aeruginosa PAO1: cobI
* Synechocystis sp. PCC 6803: cbiL

## Cross-references
* COG: COG2243
* GO: 0030788 0043781

## References
* Roessner CA et al. Isolation and characterization of 14 additional genes specifying the anaerobic biosynthesis of cobalamin (vitamin B12) in Propionibacterium freudenreichii (P. shermanii). Microbiology 148:1845-53 (2002) doi:10.1099/00221287-148-6-1845
